LPS lipid A biosynthesis in Kineococcus radiotolerans (strain ATCC BAA-149 / DSM 14245 / SRS30216)

Class: Bacterial outer membrane biogenesis

Member: Bifunctional protein GlmU, gene glmU (Krad_1051), UniProt A6W6V0, EC 2.7.7.23, 2.3.1.157
  alpha-D-glucosamine 1-phosphate + acetyl-CoA = N-acetyl-alpha-D-glucosamine 1-phosphate + CoA + H(+) [RHEA:13725]
  N-acetyl-alpha-D-glucosamine 1-phosphate + UTP + H(+) = UDP-N-acetyl-alpha-D-glucosamine + diphosphate [RHEA:13509]
  Cofactors: Mg(2+)
  Location: Cytoplasm
  Evidence for the pathway: by sequence model
